MNXR192043: alpha,alpha-Trehalose-6-phosphate phosphoglucohydrolase

Reaction: alpha-D-glucose + alpha-D-glucose 6-phosphate = alpha,alpha-trehalose 6-phosphate + H2O
Mass and charge balanced.
Compounds:
- alpha-D-glucose (MNXM1105027; chebi:17925), C6H12O6, charge 0, SMILES OC[C@H]1O[C@H](O)[C@H](O)[C@@H](O)[C@@H]1O
- alpha-D-glucose 6-phosphate (MNXM1105855; chebi:58225), C6H11O9P, charge -2, SMILES O=P([O-])([O-])OC[C@H]1O[C@H](O)[C@H](O)[C@@H](O)[C@@H]1O
- alpha,alpha-trehalose 6-phosphate (MNXM448; chebi:58429), C12H21O14P, charge -2, SMILES O=P([O-])([O-])OC[C@H]1O[C@H](O[C@H]2O[C@H](CO)[C@@H](O)[C@H](O)[C@H]2O)[C@H](O)[C@@H](O)[C@@H]1O
- H2O (WATER; mnx:WATER), H2O, charge 0, SMILES [H]O[H]
EC numbers: 3.2.1.122 (maltose-6'-phosphate glucosidase)

The same reaction in each source database:
- ModelSEED rxn15073 (alpha,alpha-Trehalose-6-phosphate phosphoglucohydrolase; R00837): H2O + Trehalose 6-phosphate = alpha-D-Glucose + alpha-D-Glucose 6-phosphate
